3-deoxy-D-manno-octulosonate biosynthesis in Alkalilimnicola ehrlichii (strain ATCC BAA-1101 / DSM 17681 / MLHE-1)

Class: Carbohydrate biosynthesis

Sub-pathway: 3-deoxy-D-manno-octulosonate from D-ribulose 5-phosphate
Step 2 of 3: 2-dehydro-3-deoxyphosphooctonate aldolase, gene kdsA (Mlg_1840), UniProt Q0A7K3, EC 2.5.1.55
  D-arabinose 5-phosphate + phosphoenolpyruvate + H2O = 3-deoxy-alpha-D-manno-2-octulosonate-8-phosphate + phosphate [RHEA:14053]
  Location: Cytoplasm
  Evidence for the pathway: by sequence model
